arsenite
Oryctolagus cuniculus, Comparative Toxicogenomics Database, MeSH C015001

Arsenite affects the activity of protein:
- AS3MT (PMID 8605285)

Interactions in context:
- [[GAPDH protein co-treated with Glutathione] results in increased reduction of sodium arsenate analog] which results in increased chemical synthesis of arsenite (PMID 19478237)
- 1,4-dideoxy-1,4-iminoarabinitol inhibits the reaction [[PYGM protein results in increased reduction of sodium arsenate] which results in increased chemical synthesis of arsenite] (PMID 17693424)
- 4-Chloromercuribenzenesulfonate inhibits the reaction [[PYGM protein results in increased reduction of sodium arsenate] which results in increased chemical synthesis of arsenite] (PMID 17693424)
- Adenosine Diphosphate inhibits the reaction [[PYGM protein results in increased reduction of sodium arsenate] which results in increased chemical synthesis of arsenite] (PMID 17693424)
- Adenosine Monophosphate affects the reaction [Bay W1807 inhibits the reaction [[PYGM protein results in increased reduction of sodium arsenate] which results in increased chemical synthesis of arsenite]] (PMID 17693424)
- Adenosine Monophosphate affects the reaction [CP 320626 inhibits the reaction [[PYGM protein results in increased reduction of sodium arsenate] which results in increased chemical synthesis of arsenite]] (PMID 17693424)
- Adenosine Monophosphate affects the susceptibility to [alvocidib inhibits the reaction [[PYGM protein results in increased reduction of sodium arsenate] which results in increased chemical synthesis of arsenite]] (PMID 17693424)
- Adenosine Monophosphate inhibits the reaction [4-Chloromercuribenzenesulfonate inhibits the reaction [[PYGM protein results in increased reduction of sodium arsenate] which results in increased chemical synthesis of arsenite]] (PMID 17693424)
- Adenosine Monophosphate inhibits the reaction [Caffeine inhibits the reaction [[PYGM protein results in increased reduction of sodium arsenate] which results in increased chemical synthesis of arsenite]] (PMID 17693424)
- Adenosine Triphosphate inhibits the reaction [[PYGM protein results in increased reduction of sodium arsenate] which results in increased chemical synthesis of arsenite] (PMID 17693424)
- alvocidib inhibits the reaction [[PYGM protein results in increased reduction of sodium arsenate] which results in increased chemical synthesis of arsenite] (PMID 17693424)
- Bay W1807 inhibits the reaction [[PYGM protein results in increased reduction of sodium arsenate] which results in increased chemical synthesis of arsenite] (PMID 17693424)
- Caffeine inhibits the reaction [[PYGM protein results in increased reduction of sodium arsenate] which results in increased chemical synthesis of arsenite] (PMID 17693424)
- CP 320626 inhibits the reaction [[PYGM protein results in increased reduction of sodium arsenate] which results in increased chemical synthesis of arsenite] (PMID 17693424)
- Ethylmaleimide inhibits the reaction [[PYGM protein results in increased reduction of sodium arsenate] which results in increased chemical synthesis of arsenite] (PMID 17693424)
- glucose-1-phosphate inhibits the reaction [[PYGM protein results in increased reduction of arsenic acid] which results in increased chemical synthesis of arsenite] (PMID 17693425)
- [Glucose co-treated with Adenosine Monophosphate] promotes the reaction [Caffeine inhibits the reaction [[PYGM protein results in increased reduction of sodium arsenate] which results in increased chemical synthesis of arsenite]] (PMID 17693424)
- Glucose inhibits the reaction [[PYGM protein results in increased reduction of sodium arsenate] which results in increased chemical synthesis of arsenite] (PMID 17693424)
- Glucose promotes the reaction [Bay W1807 inhibits the reaction [[PYGM protein results in increased reduction of sodium arsenate] which results in increased chemical synthesis of arsenite]] (PMID 17693424)
- Glucose promotes the reaction [Caffeine inhibits the reaction [[PYGM protein results in increased reduction of sodium arsenate] which results in increased chemical synthesis of arsenite]] (PMID 17693424)
- Glucose promotes the reaction [CP 320626 inhibits the reaction [[PYGM protein results in increased reduction of sodium arsenate] which results in increased chemical synthesis of arsenite]] (PMID 17693424)
- Glucose results in increased susceptibility to [alvocidib inhibits the reaction [[PYGM protein results in increased reduction of sodium arsenate] which results in increased chemical synthesis of arsenite]] (PMID 17693424)
- Glutathione affects the reaction [[PYGM protein results in increased reduction of arsenic acid] which results in increased chemical synthesis of arsenite] (PMID 17693424)
- Phosphates inhibits the reaction [[PYGM protein results in increased reduction of arsenic acid] which results in increased chemical synthesis of arsenite] (PMID 17693425)
- [PYGM protein modified form results in increased reduction of arsenic acid] which results in increased chemical synthesis of arsenite (PMID 17693425)
- [PYGM protein results in increased reduction of arsenic acid] which results in increased chemical synthesis of arsenite (PMID 17693425)
- [PYGM protein results in increased reduction of sodium arsenate] which results in increased chemical synthesis of arsenite (PMID 17693424)
- Quercetin inhibits the reaction [[PYGM protein results in increased reduction of sodium arsenate] which results in increased chemical synthesis of arsenite] (PMID 17693424)
- [Sulfates results in increased phosphorylation of PYGM protein] promotes the reaction [[PYGM protein results in increased reduction of arsenic acid] which results in increased chemical synthesis of arsenite] (PMID 17693425)
